# UDP-glucose:glycoprotein glucosyltransferase 1 (gene UGGT1, UniProt Q9NYU2, HMDBP08093, locus 2q14.3); also called UDP--Glc:glycoprotein glucosyltransferase, UDP-glucose ceramide glucosyltransferase-like 1, UGT1, hUGT1

Organism: Homo sapiens
EC: 2.4.1.-
Location: Endoplasmic reticulum lumen; Endoplasmic reticulum-Golgi intermediate compartment
General function: Involved in UDP-glucose:glycoprotein glucosyltransferase activity
Specific function: Recognizes glycoproteins with minor folding defects. Reglucosylates single N-glycans near the misfolded part of the protein, thus providing quality control for protein folding in the endoplasmic reticulum. Reglucosylated proteins are recognized by calreticulin for recycling to the endoplasmic reticulum and refolding or degradation
Domains: UDP-g_GGTase (PF06427)

## Associated metabolites
Calcium; Manganese

## Gene Ontology
Function: udp-glucose:glycoprotein glucosyltransferase activity; transferase activity; udp-glucosyltransferase activity; udp-glycosyltransferase activity; transferase activity, transferring glycosyl groups; catalytic activity
Process: macromolecule modification; protein amino acid glycosylation; protein modification process; macromolecule metabolic process; metabolic process

## References
PMID 14702039, PMID 15815621, PMID 15489334, PMID 17287340, PMID 10694380